Ortholog: two-component system, OmpR family, response regulator RstA
KEGG ortholog K07661
Symbol: rstA

## Pathways
* Two-component system (map02020)

## Functional classification
* KEGG Orthology (KO) > Brite Hierarchies > Protein families: signaling and cellular processes > Two-component system
* Two-component system > OmpR family > RstB-RstA

## Genes in model organisms
* Escherichia coli K-12 MG1655: rstA
* Pseudomonas aeruginosa PAO1: PA1157

## Cross-references
* COG: COG0745
* GO: 0000156

## References
* Yamamoto K et al. Functional characterization in vitro of all two-component signal transduction systems from Escherichia coli. J Biol Chem 280:1448-56 (2005) doi:10.1074/jbc.M410104200
